Reaction: L-isoleucine:oxygen oxidoreductase (deaminating)
KEGG reaction R02197

Equation:
L-Isoleucine + H2O + Oxygen <=> (S)-3-Methyl-2-oxopentanoic acid + Ammonia + Hydrogen peroxide

Compounds:
* H2O (C00001, H2O)
* Oxygen (C00007, O2)
* Ammonia (C00014, NH3)
* Hydrogen peroxide (C00027, H2O2)
* L-Isoleucine (C00407, C6H13NO2)
* (S)-3-Methyl-2-oxopentanoic acid (C00671, C6H10O3)

Substrate-product pairs:
* L-Isoleucine / (S)-3-Methyl-2-oxopentanoic acid (RC00036)
* Oxygen / Hydrogen peroxide (RC02755)

Pathways:
* Valine, leucine and isoleucine degradation (map00280)

Enzymes:
* L-amino-acid oxidase (EC 1.4.3.2)

Orthologs:
* L-amino-acid oxidase (IL4I1, K03334): human IL4I1
